'de novo' IMP biosynthetic process (Mouse)
Organism: Mus musculus
Type: Gene Ontology causal activity model
Sourced from: gomodel:R-HSA-73817

Activities in causal order:
1. amidophosphoribosyltransferase activity, enabled by Ppat [PMID 6327016]
   part of: 'de novo' IMP biosynthetic process [PMID 6327016]
   provides input for step 2 (Gart phosphoribosylamine-glycine ligase activity) [PMID 6327016, PMID 8299947]

2. phosphoribosylamine-glycine ligase activity, enabled by Gart [PMID 8299947]
   occurs in: cytosol [PMID 8299947]
   part of: 'de novo' IMP biosynthetic process [PMID 8299947]
   provides input for step 3 (Gart phosphoribosylglycinamide formyltransferase activity) [PMID 2183217, PMID 8299947]

3. phosphoribosylglycinamide formyltransferase activity, enabled by Gart [PMID 2183217]
   occurs in: cytosol [PMID 8299947]
   part of: 'de novo' IMP biosynthetic process [PMID 2183217]
   provides input for step 4 (Pfas phosphoribosylformylglycinamidine synthase activity) [PMID 2183217, PMID 27590927]

4. phosphoribosylformylglycinamidine synthase activity, enabled by Pfas [PMID 27590927]
   part of: 'de novo' IMP biosynthetic process [PMID 27590927]
   provides input for step 5 (Gart phosphoribosylformylglycinamidine cyclo-ligase activity) [PMID 2183217, PMID 27590927]

5. phosphoribosylformylglycinamidine cyclo-ligase activity, enabled by Gart [PMID 2183217]
   occurs in: cytosol [PMID 8299947]
   part of: 'de novo' IMP biosynthetic process [PMID 2183217]
   provides input for step 6 (Paics phosphoribosylaminoimidazolesuccinocarboxamide synthase activity) [PMID 2183217, PMID 27590927]

6. phosphoribosylaminoimidazolesuccinocarboxamide synthase activity, enabled by Paics [PMID 27590927]
   part of: 'de novo' IMP biosynthetic process [PMID 27590927]
   provides input for step 7 (Adsl (S)-2-(5-amino-1-(5-phospho-D-ribosyl)imidazole-4-carboxamido) succinate lyase (fumarate-forming) activity) [PMID 27590927, PMID 6480832]

7. (S)-2-(5-amino-1-(5-phospho-D-ribosyl)imidazole-4-carboxamido) succinate lyase (fumarate-forming) activity, enabled by Adsl [PMID 6480832]
   part of: 'de novo' IMP biosynthetic process [PMID 6480832]
   provides input for step 8 (Atic phosphoribosylaminoimidazolecarboxamide formyltransferase activity) [PMID 26144885, PMID 27590927, PMID 6480832]

8. phosphoribosylaminoimidazolecarboxamide formyltransferase activity, enabled by Atic [PMID 26144885]
   part of: 'de novo' IMP biosynthetic process [PMID 26144885]
   provides input for step 9 (Atic IMP cyclohydrolase activity) [PMID 26144885, PMID 26588576, PMID 6480832]

9. IMP cyclohydrolase activity, enabled by Atic [PMID 26588576, PMID 6480832]
   part of: 'de novo' IMP biosynthetic process [PMID 26588576]

Gene products: Adsl, Atic, Gart, Paics, Pfas, Ppat